Transcription-Coupled Nucleotide Excision Repair (TC-NER)

Organism: Homo sapiens
Source: Reactome R-HSA-6781827; GO: transcription-coupled nucleotide-excision repair (GO:0006283)

DNA damage in transcribed strands of active genes is repaired through a specialized nucleotide excision repair (NER) pathway known as transcription-coupled nucleotide excision repair (TC-NER). TC-NER impairment is the underlying cause of a severe hereditary disorder Cockayne syndrome, an autosomal recessive disease characterized by hypersensitivity to UV light.
TC-NER is triggered by helix distorting lesions that block the progression of elongating RNA polymerase II (RNA Pol II). Stalled RNA Pol II complex triggers the recruitment of ERCC6. ERCC6, commonly known as CSB (Cockayne syndrome protein B) recruits ERCC8, commonly known as CSA (Cockayne syndrome protein A). ERCC8 has 7 WD repeat motifs and is part of the ubiquitin ligase complex that also includes DDB1, CUL4A or CUL4B and RBX1. The ERCC8 ubiquitin ligase complex is one of the key regulators of TC-NER that probably exerts its role by ubiquitinating one or more factors involved in this repair process, including the RNA Pol II complex and ERCC6.
In addition to RNA Pol II, ERCC6 and the ERCC8 complex, the transcription elongation factor TFIIH, which is also involved in global genome nucleotide excision repair (GG-NER), is recruited to sites of TC-NER. The TC-NER pre-incision complex also includes XPA, XAB2 complex, TCEA1 (TFIIS), HMGN1, UVSSA in complex with USP7, and EP300 (p300). XPA probably contributes to the assembly and stability of the pre-incision complex, similar to its role in GG-NER. The XAB2 complex is involved in pre-mRNA splicing and may modulate the structure of the nascent mRNA hybrid with template DNA through its RNA-DNA helicase activity, allowing proper processing of DNA damage. TCEA1 may be involved in RNA Pol II backtracking, which allows repair proteins to gain access to the damage site. It also facilitates trimming of the 3' end of protruding nascent mRNA from the stalled RNA Pol II, enabling recovery of RNA synthesis after repair.
Deubiquitinating activity of the UVSSA:USP7 complex is needed for ERCC6 stability at repair sites. Non-histone nucleosomal binding protein HMGN1 and histone acetyltransferase p300 (EP300) remodel the chromatin around the damaged site, thus facilitating repair.
Dual incision of the lesion-containing oligonucleotide from the affected DNA strand is performed by two DNA endonucleases, the ERCC1:ERCC4 (ERCC1:XPF) complex and ERCC5 (XPG), which also participate in GG-NER. DNA polymerases delta, epsilon or kappa fill in the single stranded gap after dual incision and the remaining single strand nick is sealed by DNA ligases LIG1 or LIG3 (the latter in complex with XRCC1), similar to GG-NER. After the repair of DNA damage is complete, RNA Pol II resumes RNA synthesis.
For past and recent reviews, see Mellon et al. 1987, Svejstrup 2002, Hanawalt and Spivak 2008, Vermeulen and Fousteri 2013 and Marteijn et al. 2014.
References, PMID: 11823795, 23906714, 19023283, 24954209, 3466163

Parent pathway: Nucleotide Excision Repair
Child pathways:
- Formation of TC-NER Pre-Incision Complex (followed by: Dual incision in TC-NER)
- Dual incision in TC-NER (followed by: Gap-filling DNA repair synthesis and ligation in TC-NER)
- Gap-filling DNA repair synthesis and ligation in TC-NER

Steps in order:

(1) Recovery of RNA synthesis after TC-NER
Inputs: TC-NER post-incision complex:dsDNA with transcription bubble
Outputs: p-POLR2 + CSA:DDB1:CUL4:RBX1 + mRNA + TFIIH + UVSSA:USP7 + XAB2 complex + TCEA1 + Double Strand DNA + Ub:ERCC6
Compartment: nucleoplasm
Activated by: ELL
After DNA repair synthesis is completed at transcription-coupled nucleotide excision repair (TC-NER) sites, transcription resumes. A number of factors have been implicated in this process. ERCC6 (CSB) contains an ubiquitin-binding domain that is indispensable for its function in TC-NER and the restoration of damage-inhibited RNA synthesis (Anindya et al. 2010). The ubiquitin ligase activity of the ERCC8:DDB1:CUL4:RBX1 complex plays an important role in termination of TC-NER, possibly by targeting ERCC6 or its ubiquitinated partner for degradation and promoting dissociation of repair factors from the RNA polymerase II complex (Groisman et al. 2006, Vermeulen and Fousteri 2013). The ubiquitin protease complex composed of UVSSA and USP7 is also implicated in the recovery of RNA synthesis (RRS) (Nakazawa et al. 2012, Scwertman et al. 2012, Zhang et al. 2012, Fei and Chen 2012). ELL protein, recruited to the TFIIH complex, possibly as a component of the little elongation complex, is needed for RRS (Mourgues et al. 2013). Furthermore, histone chaperone FACT promotes accelerated histone exchange at TC-NER sites, allowing efficient progression of TC-NER and restoration of RNA synthesis after the repair of transcription blocking damages is completed (Dinant et al. 2013).
Where:
  TC-NER post-incision complex:dsDNA with transcription bubble = complex of CSA:DDB1:CUL4:RBX1, TFIIH, UVSSA:USP7, dsDNA with transcription bubble, XAB2 complex, TCEA1, Ub,p-POLR2, ERCC6
  CSA:DDB1:CUL4:RBX1 = complex of ERCC8, CUL4, DDB1, RBX1
  CUL4 = any of CUL4A, CUL4B
  TFIIH = complex of GTF2H2, GTF2H5, ERCC2, ERCC3, GTF2H4, CAK, GTF2H1, GTF2H3
  CAK = complex of CDK7, MNAT1, CCNH
  UVSSA:USP7 = complex of USP7, UVSSA
  XAB2 complex = complex of ISY1, AQR, PPIE, PRPF19, ZNF830, XAB2
  Ub,p-POLR2 = complex of POLR2J, POLR2G, POLR2H, POLR2E, POLR2L, POLR2B, POLR2K, Ub,p-S2,S5(CTD)-POLR2A, Ubiquitin, POLR2I, POLR2D, POLR2F, POLR2C
  Ub,p-S2,S5(CTD)-POLR2A: with O-phospho-L-serine at 1843, O-phospho-L-serine at 1847, ubiquitinylated lysine, O-phospho-L-serine at 1850, O-phospho-L-serine at 1857, O-phospho-L-serine at 1861, O-phospho-L-serine at 1864, O-phospho-L-serine at 1868, O-phospho-L-serine at 1871, O-phospho-L-serine at 1875, O-phospho-L-serine at 1878, O-phospho-L-serine at 1882, O-phospho-L-serine at 1889, O-phospho-L-serine at 1892, O-phospho-L-serine at 1896, O-phospho-L-serine at 1899, O-phospho-L-serine at 1906, O-phospho-L-serine at 1910, O-phospho-L-serine at 1913, O-phospho-L-serine at 1917, O-phospho-L-serine at 1920, O-phospho-L-serine at 1924, O-phospho-L-serine at 1927, O-phospho-L-serine at 1931, O-phospho-L-serine at 1934
  Ubiquitin = any of RPS27A(1-76), UBA52(1-76), UBB(1-76), UBB(77-152), UBB(153-228), UBC(1-76), UBC(77-152), UBC(153-228), UBC(229-304), UBC(305-380), UBC(381-456), UBC(457-532), UBC(533-608), UBC(609-684)
  p-POLR2 = complex of POLR2J, POLR2G, POLR2H, POLR2E, POLR2L, POLR2B, POLR2K, POLR2I, POLR2D, p-S2,S5(CTD)-POLR2A, POLR2F, POLR2C
  p-S2,S5(CTD)-POLR2A: with O-phospho-L-serine at 1843, O-phospho-L-serine at 1847, O-phospho-L-serine at 1850, O-phospho-L-serine at 1857, O-phospho-L-serine at 1861, O-phospho-L-serine at 1864, O-phospho-L-serine at 1868, O-phospho-L-serine at 1871, O-phospho-L-serine at 1875, O-phospho-L-serine at 1878, O-phospho-L-serine at 1882, O-phospho-L-serine at 1889, O-phospho-L-serine at 1892, O-phospho-L-serine at 1896, O-phospho-L-serine at 1899, O-phospho-L-serine at 1906, O-phospho-L-serine at 1910, O-phospho-L-serine at 1913, O-phospho-L-serine at 1917, O-phospho-L-serine at 1920, O-phospho-L-serine at 1924, O-phospho-L-serine at 1927, O-phospho-L-serine at 1931, O-phospho-L-serine at 1934
  Ub:ERCC6 = complex of Ubiquitin, Ub-ERCC6
  Ub-ERCC6: with ubiquitinylated lysine
References, PMID: 22466612, 16751180, 23906714, 22466611, 20541997, 24127601, 22466610, 22902626, 23973375
Follows, from another pathway: Ligation of newly synthesized repair patch to incised DNA in TC-NER (in Gap-filling DNA repair synthesis and ligation in TC-NER)

Participating genes (sub-pathways included) (76): AQR, CCNH, CDK7, COPS2, COPS3, COPS4, COPS5, COPS6, COPS7A, COPS7B, COPS8, CUL4A, CUL4B, DDB1, ELL, ERCC1, ERCC2, ERCC3, ERCC4, ERCC5, ERCC6, ERCC8, GPS1, GTF2H1, GTF2H2, GTF2H3, GTF2H4, GTF2H5, ISY1, LIG1, LIG3, MNAT1, PCNA, POLD1, POLD2, POLD3, POLD4, POLE, POLE2, POLE3, POLE4, POLK, POLR2A, POLR2B, POLR2C, POLR2D, POLR2E, POLR2F, POLR2G, POLR2H, POLR2I, POLR2J, POLR2K, POLR2L, PPIE, PRPF19, RBX1, RFC1, RFC2, RFC3, RFC4, RFC5, RPA1, RPA2, RPA3, RPS27A, TCEA1, UBA52, UBB, UBC, USP7, UVSSA, XAB2, XPA, XRCC1, ZNF830